ICI 89406
Homo sapiens, Comparative Toxicogenomics Database, MeSH C025716

Interactions in context:
- ICI 89406 inhibits the reaction [Iodocyanopindolol binds to ADRB1 protein] (PMID 8096834)
